enviPath rule Dimethylphosphinate + Alkylphosphonate > Methylphosphonate + R-CH3 + Phosphate: [#6:3][P:1]([#8-:4])([$([C]),$([O-]):5])=[O:6]>>[#8-:4][P:1]([#8-])([$([C]),$([O-]):5])=[O:6].[#6:3]

[#6:3][P:1]([#8-:4])([$([C]),$([O-]):5])=[O:6]
[#8-:4][P:1]([#8-])([$([C]),$([O-]):5])=[O:6].[#6:3]